MNXR156894: Exchange of Lathosterol

Reaction: lathosterol (MNXM810) [side 1] = lathosterol (MNXM810) [side 2]
Mass and charge balanced. Transport between compartments.

The same reaction in each source database:
- BiGG EX_lthstrl_e (Exchange of Lathosterol): 5alpha-Cholest-7-en-3beta-ol [model boundary] = 5alpha-Cholest-7-en-3beta-ol [extracellular]
- BiGG LTHSTRLt (Transport of Lathosterol, Diffusion): 5alpha-Cholest-7-en-3beta-ol [extracellular] = 5alpha-Cholest-7-en-3beta-ol [cytosol]
- BiGG LTHSTRLtr (Transport of 5Alpha-Cholest-7-En-3Beta-Ol, Endoplasmatic Reticulum): 5alpha-Cholest-7-en-3beta-ol [endoplasmic reticulum] = 5alpha-Cholest-7-en-3beta-ol [cytosol]
- VMH LTHSTRLt: 5alpha-cholest-7-en-3beta-ol [cytosol] => 5alpha-cholest-7-en-3beta-ol [extracellular]
- VMH LTHSTRLtr: 5alpha-cholest-7-en-3beta-ol [cytosol] => 5alpha-cholest-7-en-3beta-ol [endoplasmic reticulum]
